# probable glutathione S-transferase (PA2813); also called yliJ

Organism: Pseudomonas aeruginosa PAO1
Location: Cytoplasmic
Specific function: protein binding

## Gene Ontology
Function: protein binding